Pathway of phagosome biogenesis, maturation, and phagolysosome fusion for efficient clearance of Mtb
March of Mycobacterium: miRNAs intercept host cell CD40 signalling. Prashant Chauhan, et al. Clin Transl Immunology. 2020;9(10):e1179. PMC7541823, F5

Pathway of phagosome biogenesis, maturation, and phagolysosome fusion for efficient clearance of Mtb. Ploys of immunoevasion via Mtb virulence factors are also shown. (1) Mycobacterium deploys several factors that subvert the phagosome biogenesis, maturation and acidification steps that follow its internalisation. Pathogenic Mycobacteria reside within compartments devoid of lysosomal contents because of blocking of Ca2+ fluxes and receive nutrients through modulation of Rab‐dependent vesicular trafficking. LAM and PIM drive these processes. (2) Mycobacterial phagosomes (Bottom) through various proteins counter the independent stress factors such as reactive oxygen species (ROS) and reactive nitrogen species (RNS); however, immunological activation with TNFα or IFN‐γ results in the maturation of phagosomes by the maturation marker expression and lysosomal fusion (Their distinct markers and associated proteins are represented with Grey Font). (3) LAM inhibits Ca2+ influx and PI3P‐dependent delivery of lysosomal components (V‐ATPase and Cathepsin) from the Trans‐Golgi network (TGN) to the phagosome. (4) Mycobacterium, perhaps through secretory acid phosphatase (SapM), targets small GTPases – Rabs, Rhos or ARFs – to affect Coronin‐1/TACO‐dependent actin cytoskeleton rearrangements and phagosome maturation. (5) The mycobacterial protein tyrosine phosphatase (PtpA) inhibits V‐ATPase and phagosomal acidification. (6) The nucleotide diphosphate kinase (NDK‐1) of mycobacterium may inactivate small GTPase Rac‐1 and attenuate NADPH oxidase‐mediated host protection. (7) Lprl, a mycobacterial Lipoprotein, inactivates the lysozyme. (8) The Type‐I NADH dehydrogenase and Eis protein inhibit the NADPH oxidase activity limiting the ROS availability. (9) Mycobacterium effectively attenuates NO production by interfering with EBP50 and iNOS recruitment. (10) The mammalian cell entry protein‐Mce4 scavenges cholesterol from host membranes and potentiates lipid body accumulation and mycobacterial survival. (11) Early secretory antigenic target‐6 (ESAT‐6), a major virulence factor that controls NF‐κB and interferon‐regulatory factors, and CFP‐10 engineer vacuolar escape and intracellular survival of Mycobacterium. (12) Mtb hitchhikes intracellular Fe2+ stores a major siderophore mediating this process is Carboxymycobactin. (13) ESX‐3 secretion system (composed of EsxG and EsxH) leads to impairment of ESCRT‐mediated endomembrane repair. (14) ESX‐1 mediates the process of phagosomal to cytosolic translocation. (15) A potent phagosomal maturation and intracellular degradation of Mtb by the acquisition of indicated markers (Grey fonts). Results in potentiation of APC‐T‐cell antigenic presentation pathway and confers T cell‐based protection against the bacterium. (16) In contrast, the association between Mtb virulence factors (Factors that are associated with Mtb are shown in pink colour) and potent immunosuppression, steps of phagosomal, maturation, acidification, neutralisation/detoxification of redox stress and inhibition of autophagic processes together induce permissive niches for Mtb replication and dissemination.

Text mining of the figure suggests these Homo sapiens genes: CD63, LAMP1, EEA1, M6PR, RILP, PTPA, ESX1, RAC1, ARF6, MTMR3, NSF, SNAP23
